MNXR148039: ADP:alpha-D-aldose-1-phosphate adenylyltransferase

Reaction: ADP (MNXM40333) + beta-L-Aldose 1-phosphate (MNXM733631) = ADP-aldose (MNXM726384) + phosphate (MNXM9)
Not balanced or not checked.
Compounds:
- ADP (MNXM40333; chebi:456216), C10H12N5O10P2, charge -3, SMILES NC1=NC=NC2=C1N=CN2[C@@H]1O[C@H](COP(=O)([O-])OP(=O)([O-])[O-])[C@@H](O)[C@H]1O
- beta-L-Aldose 1-phosphate (MNXM733631; seedM:cpd11794)
- ADP-aldose (MNXM726384; seedM:cpd11888)
- phosphate (MNXM9; chebi:43474), HO4P, charge -2, SMILES [H]OP(=O)([O-])[O-]
EC numbers: 2.7.7.36 (aldose-1-phosphate adenylyltransferase)

The same reaction in each source database:
- ModelSEED rxn06322 (ADP:alpha-D-aldose-1-phosphate adenylyltransferase; R03142): ADP + beta-L-Aldose 1-phosphate = Phosphate + H+ + ADP-aldose
